IL13RA2
Organism: Homo sapiens

Complexes listed under this subunit:
- IL13 x2, IL13RA2 x2 [PDB; PDB:3lb6]
- TMEM219-Interleukin-13 decoy-receptor-ligand alpha 2 complex: IL13, IL13RA2, TMEM219 [ComplexPortal; PMID 32037147, 35464460, 20223216, 12642602, 31974500, 14755292, 31230370; PDB:3LB6]
- Chitinase 3-like-1-tmem219-interleukin-13 receptor-ligand alpha-2 signalling complex: IL13, CHI3L1, IL13RA2, TMEM219 [ComplexPortal; PMID 32402213, 32929074, 27629921, 36152905, 38177294, 14755292, 23972995]